CtpH (ctpH, PA2561)

Organism: Pseudomonas aeruginosa PAO1
Location: Cytoplasmic Membrane
General function: chemotaxis, signal transduction, detection of phosphate ion
Specific function: signal transducer activity